MNXR112622: R09185

Reaction: 10-Oxabenzo[def]chrysen-9-one + H(+) + formate = cis-4-(8-Hydroxypyren-7-yl)-2-oxobut-3-enoate
Mass and charge balanced.
Compounds:
- 10-Oxabenzo[def]chrysen-9-one (MNXM13960; chebi:81632), C19H10O2, charge 0, SMILES O=C1C=CC2=C(O1)C1=CC=C3C=CC=C4C=CC(=C2)C1=C43
- H(+) (MNXM1; mnx:PROTON), H, charge 1, SMILES [H+]
- formate (MNXM39; chebi:15740), CHO2, charge -1, SMILES [H]C(=O)[O-]
- cis-4-(8-Hydroxypyren-7-yl)-2-oxobut-3-enoate (MNXM8429; chebi:81623), C20H12O4, charge 0, SMILES O=C(O)C(=O)/C=C\C1=CC2=CC=C3C=CC=C4C=CC(=C1O)C2=C43
EC numbers: 4.1.3.-

The same reaction in each source database:
- KEGG R09185: cis-4-(8-Hydroxypyren-7-yl)-2-oxobut-3-enoate <=> 10-Oxabenzo[def]chrysen-9-one + Formate
- ModelSEED rxn16047 (R09185): cis-4-(8-Hydroxypyren-7-yl)-2-oxobut-3-enoate = Formate + 10-Oxabenzo[def]chrysen-9-one
